Fibrinogen gamma-B chain (gene FGG, UniProt P12799, BMDBP02830, locus 17q12-q13)

Organism: Bos taurus
Type: enzyme
General function: Involved in calcium ion binding
Specific function: Together with fibrinogen alpha (FGA) and fibrinogen beta (FGB), polymerizes to form an insoluble fibrin matrix. Has a major function in hemostasis as one of the primary components of blood clots. In addition, functions during the early stages of wound repair to stabilize the lesion and guide cell migration during re-epithelialization. Was originally thought to be essential for platelet aggregation, based on in vitro studies using anticoagulated blood. However, subsequent studies have shown that it is not absolutely required for thrombus formation in vivo. Enhances expression of SELP in activated platelets via an ITGB3-dependent pathway. Maternal fibrinogen is essential for successful pregnancy. Fibrin deposition is also associated with infection, where it protects against IFNG-mediated hemorrhage. May also facilitate the antibacterial immune response via both innate and T-cell mediated pathways.

Pathways:
Coagulation (SMP0119377)

Associated metabolites:
Calcium